1,4-bis(2-(3,5-dichloropyridyloxy))benzene (part 2 of 4)
Mus musculus, Comparative Toxicogenomics Database, MeSH C028474

- [1,4-bis(2-(3,5-dichloropyridyloxy))benzene co-treated with NR1I3 protein mutant form] results in increased expression of ALDH1B1 mRNA (PMID 22496397)
- NR1I3 protein affects the reaction [1,4-bis(2-(3,5-dichloropyridyloxy))benzene results in decreased expression of ALDH4A1 mRNA] (PMID 22496397)
- Verteporfin inhibits the reaction [1,4-bis(2-(3,5-dichloropyridyloxy))benzene results in increased expression of ANKRD1 mRNA] (PMID 29893953)
- 1,4-bis(2-(3,5-dichloropyridyloxy))benzene inhibits the reaction [Lithocholic Acid results in decreased expression of BAAT mRNA] (PMID 19196849)
- NR1I3 protein promotes the reaction [1,4-bis(2-(3,5-dichloropyridyloxy))benzene inhibits the reaction [Lithocholic Acid results in decreased expression of BAAT mRNA]] (PMID 19196849)
- [Lithocholic Acid co-treated with 1,4-bis(2-(3,5-dichloropyridyloxy))benzene] results in decreased expression of BAK1 protein (PMID 19433268)
- [Lithocholic Acid co-treated with 1,4-bis(2-(3,5-dichloropyridyloxy))benzene] results in decreased expression of BAX protein (PMID 19433268)
- [Lithocholic Acid co-treated with 1,4-bis(2-(3,5-dichloropyridyloxy))benzene] results in increased expression of BAX mRNA (PMID 19433268)
- NR1I3 protein affects the reaction [1,4-bis(2-(3,5-dichloropyridyloxy))benzene results in increased expression of BCAR1 mRNA] (PMID 30102401)
- 1,4-bis(2-(3,5-dichloropyridyloxy))benzene inhibits the reaction [Lithocholic Acid results in increased expression of BCL2L1 mRNA] (PMID 19433268)
- Verteporfin inhibits the reaction [1,4-bis(2-(3,5-dichloropyridyloxy))benzene results in increased expression of BIRC5 mRNA] (PMID 29893953)
- NR1I3 protein affects the reaction [1,4-bis(2-(3,5-dichloropyridyloxy))benzene results in increased expression of BMF mRNA] (PMID 30102401)
- CTNNB1 gene mutant form affects the susceptibility to [1,4-bis(2-(3,5-dichloropyridyloxy))benzene affects the expression of BRAF protein] (PMID 21705713)
- [1,4-bis(2-(3,5-dichloropyridyloxy))benzene co-treated with Pregnenolone Carbonitrile] results in increased expression of BRCA1 mRNA (PMID 23626729)
- [1,4-bis(2-(3,5-dichloropyridyloxy))benzene co-treated with Pregnenolone Carbonitrile] results in increased expression of BRCA2 mRNA (PMID 23626729)
- 1,4-bis(2-(3,5-dichloropyridyloxy))benzene inhibits the reaction [Lithocholic Acid results in increased cleavage of CASP3 protein] (PMID 19433268)
- NR1I3 protein promotes the reaction [1,4-bis(2-(3,5-dichloropyridyloxy))benzene results in decreased expression of CCL2 mRNA] (PMID 22698814)
- Verteporfin inhibits the reaction [1,4-bis(2-(3,5-dichloropyridyloxy))benzene results in increased expression of CCN1 mRNA] (PMID 29893953)
- [1,4-bis(2-(3,5-dichloropyridyloxy))benzene co-treated with Diethylnitrosamine] results in increased expression of CCN2 mRNA (PMID 21391223)
- [1,4-bis(2-(3,5-dichloropyridyloxy))benzene co-treated with Pregnenolone Carbonitrile] results in increased expression of CCNA2 mRNA (PMID 23626729)
- 1,4-bis(2-(3,5-dichloropyridyloxy))benzene promotes the reaction [CDK2 protein binds to CCNA2 protein] (PMID 20637255)
- 1,4-bis(2-(3,5-dichloropyridyloxy))benzene promotes the reaction [CDK2 protein binds to CCNA2 protein binds to CDKN1A protein] (PMID 20637255)
- 1,4-bis(2-(3,5-dichloropyridyloxy))benzene promotes the reaction [CDK2 protein binds to CCNA2 protein binds to CDKN1B protein] (PMID 20637255)
- Androstanols inhibits the reaction [1,4-bis(2-(3,5-dichloropyridyloxy))benzene results in increased expression of CCNA2 protein] (PMID 12807759)
- CTNNB1 gene mutant form promotes the reaction [1,4-bis(2-(3,5-dichloropyridyloxy))benzene results in increased expression of CCNA2 mRNA] (PMID 21705713)
- CTNNB1 protein affects the reaction [1,4-bis(2-(3,5-dichloropyridyloxy))benzene results in increased expression of CCNA2 mRNA] (PMID 21705713)
- Tetrachlorodibenzodioxin promotes the reaction [1,4-bis(2-(3,5-dichloropyridyloxy))benzene promotes the reaction [CDK2 protein binds to CCNA2 protein]] (PMID 20637255)
- Tetrachlorodibenzodioxin promotes the reaction [1,4-bis(2-(3,5-dichloropyridyloxy))benzene promotes the reaction [CDK2 protein binds to CCNA2 protein binds to CDKN1A protein]] (PMID 20637255)
- [Tetrachlorodibenzodioxin promotes the reaction [1,4-bis(2-(3,5-dichloropyridyloxy))benzene promotes the reaction [CDK2 protein binds to CCNA2 protein binds to CDKN1A protein]]] which results in decreased activity of CDK2 protein (PMID 20637255)
- Tetrachlorodibenzodioxin promotes the reaction [1,4-bis(2-(3,5-dichloropyridyloxy))benzene promotes the reaction [CDK2 protein binds to CCNA2 protein binds to CDKN1B protein]] (PMID 20637255)
- [Tetrachlorodibenzodioxin promotes the reaction [1,4-bis(2-(3,5-dichloropyridyloxy))benzene promotes the reaction [CDK2 protein binds to CCNA2 protein binds to CDKN1B protein]]] which results in decreased activity of CDK2 protein (PMID 20637255)
- Tetrachlorodibenzodioxin promotes the reaction [1,4-bis(2-(3,5-dichloropyridyloxy))benzene results in increased expression of CCNA2 protein] (PMID 20637255)
- Verteporfin inhibits the reaction [1,4-bis(2-(3,5-dichloropyridyloxy))benzene results in increased expression of CCNA2 mRNA] (PMID 29893953)
- [1,4-bis(2-(3,5-dichloropyridyloxy))benzene co-treated with Pregnenolone Carbonitrile] results in increased expression of CCNB1 mRNA (PMID 23626729)
- Verteporfin inhibits the reaction [1,4-bis(2-(3,5-dichloropyridyloxy))benzene results in increased expression of CCNB1 mRNA] (PMID 29893953)
- [1,4-bis(2-(3,5-dichloropyridyloxy))benzene co-treated with Pregnenolone Carbonitrile] results in increased expression of CCNB2 mRNA (PMID 23626729)
- 1,4-bis(2-(3,5-dichloropyridyloxy))benzene promotes the reaction [CDK4 protein binds to CCND1 protein] (PMID 20637255)
- Androstanols inhibits the reaction [1,4-bis(2-(3,5-dichloropyridyloxy))benzene results in increased expression of CCND1 protein] (PMID 12807759)
- HNF4A gene mutant form inhibits the reaction [1,4-bis(2-(3,5-dichloropyridyloxy))benzene results in increased expression of CCND1 protein] (PMID 38810120)
- NR1I3 protein promotes the reaction [1,4-bis(2-(3,5-dichloropyridyloxy))benzene results in increased expression of CCND1 mRNA] (PMID 22698814)
- Tetrachlorodibenzodioxin promotes the reaction [1,4-bis(2-(3,5-dichloropyridyloxy))benzene promotes the reaction [CDK4 protein binds to CCND1 protein]] (PMID 20637255)
- 1,4-bis(2-(3,5-dichloropyridyloxy))benzene promotes the reaction [CDK2 protein binds to CCNE1 protein] (PMID 20637255)
- 1,4-bis(2-(3,5-dichloropyridyloxy))benzene promotes the reaction [CDK2 protein binds to CCNE1 protein binds to CDKN1A protein] (PMID 20637255)
- 1,4-bis(2-(3,5-dichloropyridyloxy))benzene promotes the reaction [CDK2 protein binds to CCNE1 protein binds to CDKN1B protein] (PMID 20637255)
- Androstanols inhibits the reaction [1,4-bis(2-(3,5-dichloropyridyloxy))benzene results in increased expression of CCNE1 protein] (PMID 12807759)
- NR1I3 protein promotes the reaction [1,4-bis(2-(3,5-dichloropyridyloxy))benzene results in increased expression of CCNE1 mRNA] (PMID 22698814)
- Tetrachlorodibenzodioxin promotes the reaction [1,4-bis(2-(3,5-dichloropyridyloxy))benzene promotes the reaction [CDK2 protein binds to CCNE1 protein]] (PMID 20637255)
- Tetrachlorodibenzodioxin promotes the reaction [1,4-bis(2-(3,5-dichloropyridyloxy))benzene promotes the reaction [CDK2 protein binds to CCNE1 protein binds to CDKN1A protein]] (PMID 20637255)
- [Tetrachlorodibenzodioxin promotes the reaction [1,4-bis(2-(3,5-dichloropyridyloxy))benzene promotes the reaction [CDK2 protein binds to CCNE1 protein binds to CDKN1A protein]]] which results in decreased activity of CDK2 protein (PMID 20637255)
- Tetrachlorodibenzodioxin promotes the reaction [1,4-bis(2-(3,5-dichloropyridyloxy))benzene promotes the reaction [CDK2 protein binds to CCNE1 protein binds to CDKN1B protein]] (PMID 20637255)
- [Tetrachlorodibenzodioxin promotes the reaction [1,4-bis(2-(3,5-dichloropyridyloxy))benzene promotes the reaction [CDK2 protein binds to CCNE1 protein binds to CDKN1B protein]]] which results in decreased activity of CDK2 protein (PMID 20637255)
- CTNNB1 gene mutant form affects the susceptibility to [1,4-bis(2-(3,5-dichloropyridyloxy))benzene affects the expression of CCNE2 protein] (PMID 21705713)
- NR1I3 protein promotes the reaction [1,4-bis(2-(3,5-dichloropyridyloxy))benzene results in increased expression of CDC20 mRNA] (PMID 22698814)
- NR1I3 protein promotes the reaction [1,4-bis(2-(3,5-dichloropyridyloxy))benzene results in increased expression of CDK1 mRNA] (PMID 22698814)
- Tetrachlorodibenzodioxin promotes the reaction [1,4-bis(2-(3,5-dichloropyridyloxy))benzene results in increased activity of CDK4 protein] (PMID 20637255)
- 1,4-bis(2-(3,5-dichloropyridyloxy))benzene inhibits the reaction [FOXO1 protein binds to CDKN1A promoter] (PMID 24769335)
- 1,4-bis(2-(3,5-dichloropyridyloxy))benzene inhibits the reaction [TRP53 protein binds to CDKN1A promoter] (PMID 23684557)
- Testosterone metabolite inhibits the reaction [1,4-bis(2-(3,5-dichloropyridyloxy))benzene inhibits the reaction [FOXO1 protein binds to CDKN1A promoter]] (PMID 24769335)
- NR1I3 protein affects the reaction [1,4-bis(2-(3,5-dichloropyridyloxy))benzene results in increased expression of CES2A mRNA] (PMID 22429928)
- NR1I3 protein promotes the reaction [1,4-bis(2-(3,5-dichloropyridyloxy))benzene results in increased expression of CES2A mRNA] (PMID 19850644)
- NR1I3 protein affects the reaction [1,4-bis(2-(3,5-dichloropyridyloxy))benzene results in increased expression of CES2C mRNA] (PMID 22429928)
- NR1I3 protein affects the reaction [1,4-bis(2-(3,5-dichloropyridyloxy))benzene results in decreased expression of CES3A mRNA] (PMID 22429928)
- NR1I3 protein promotes the reaction [1,4-bis(2-(3,5-dichloropyridyloxy))benzene results in increased expression of CES3A mRNA] (PMID 19850644)
- [1,4-bis(2-(3,5-dichloropyridyloxy))benzene co-treated with Pregnenolone Carbonitrile] results in increased expression of CHEK1 mRNA (PMID 23626729)
- [1,4-bis(2-(3,5-dichloropyridyloxy))benzene co-treated with Pregnenolone Carbonitrile] results in increased expression of CKS1B mRNA (PMID 23626729)
- 1,4-bis(2-(3,5-dichloropyridyloxy))benzene affects the expression of and affects the phosphorylation of CREB1 protein (PMID 32123963)
- 1,4-bis(2-(3,5-dichloropyridyloxy))benzene affects the expression of and affects the phosphorylation of CTNNB1 protein (PMID 32123963)
- 1,4-bis(2-(3,5-dichloropyridyloxy))benzene affects the reaction [CTNNB1 protein affects the expression of GSTM6 mRNA] (PMID 23578392)
- 1,4-bis(2-(3,5-dichloropyridyloxy))benzene results in increased expression of and affects the localization of CTNNB1 protein (PMID 26171734)
- CTNNB1 gene mutant form affects the susceptibility to [1,4-bis(2-(3,5-dichloropyridyloxy))benzene affects the expression of CYP2E1 protein] (PMID 21705713)
- CTNNB1 gene mutant form affects the susceptibility to [1,4-bis(2-(3,5-dichloropyridyloxy))benzene affects the expression of DUSP1 protein] (PMID 21705713)
- CTNNB1 gene mutant form affects the susceptibility to [1,4-bis(2-(3,5-dichloropyridyloxy))benzene affects the expression of EGFR protein] (PMID 21705713)
- CTNNB1 gene mutant form affects the susceptibility to [1,4-bis(2-(3,5-dichloropyridyloxy))benzene affects the expression of ELK1 protein] (PMID 21705713)
- CTNNB1 gene mutant form affects the susceptibility to [1,4-bis(2-(3,5-dichloropyridyloxy))benzene affects the expression of ERBB2 protein] (PMID 21705713)
- CTNNB1 gene mutant form affects the susceptibility to [1,4-bis(2-(3,5-dichloropyridyloxy))benzene affects the expression of GAB1 protein] (PMID 21705713)
- CTNNB1 gene mutant form affects the susceptibility to [1,4-bis(2-(3,5-dichloropyridyloxy))benzene affects the expression of GLUL protein] (PMID 21705713)
- CTNNB1 gene mutant form affects the susceptibility to [1,4-bis(2-(3,5-dichloropyridyloxy))benzene affects the expression of JAK1 protein] (PMID 21705713)
- CTNNB1 gene mutant form affects the susceptibility to [1,4-bis(2-(3,5-dichloropyridyloxy))benzene affects the expression of MAP2K2 protein] (PMID 21705713)
- CTNNB1 gene mutant form affects the susceptibility to [1,4-bis(2-(3,5-dichloropyridyloxy))benzene affects the expression of MAP2K4 protein] (PMID 21705713)
- CTNNB1 gene mutant form affects the susceptibility to [1,4-bis(2-(3,5-dichloropyridyloxy))benzene affects the expression of MAP2K7 protein] (PMID 21705713)
- CTNNB1 gene mutant form affects the susceptibility to [1,4-bis(2-(3,5-dichloropyridyloxy))benzene affects the expression of MAPK1 protein] (PMID 21705713)
- CTNNB1 gene mutant form affects the susceptibility to [1,4-bis(2-(3,5-dichloropyridyloxy))benzene affects the expression of MAPK3 protein] (PMID 21705713)
- CTNNB1 gene mutant form affects the susceptibility to [1,4-bis(2-(3,5-dichloropyridyloxy))benzene affects the expression of MET protein] (PMID 21705713)
- CTNNB1 gene mutant form affects the susceptibility to [1,4-bis(2-(3,5-dichloropyridyloxy))benzene affects the expression of MKI67 protein] (PMID 21705713)
- CTNNB1 gene mutant form affects the susceptibility to [1,4-bis(2-(3,5-dichloropyridyloxy))benzene affects the expression of MTOR protein] (PMID 21705713)
- CTNNB1 gene mutant form affects the susceptibility to [1,4-bis(2-(3,5-dichloropyridyloxy))benzene affects the expression of MYC protein] (PMID 21705713)
- CTNNB1 gene mutant form affects the susceptibility to [1,4-bis(2-(3,5-dichloropyridyloxy))benzene affects the expression of PAK2 protein] (PMID 21705713)
- CTNNB1 gene mutant form affects the susceptibility to [1,4-bis(2-(3,5-dichloropyridyloxy))benzene affects the expression of PDPK1 protein] (PMID 21705713)
- CTNNB1 gene mutant form affects the susceptibility to [1,4-bis(2-(3,5-dichloropyridyloxy))benzene affects the expression of PPP1CA protein] (PMID 21705713)
- CTNNB1 gene mutant form affects the susceptibility to [1,4-bis(2-(3,5-dichloropyridyloxy))benzene affects the expression of PRKACA protein] (PMID 21705713)
- CTNNB1 gene mutant form affects the susceptibility to [1,4-bis(2-(3,5-dichloropyridyloxy))benzene affects the expression of PTEN protein] (PMID 21705713)
- CTNNB1 gene mutant form affects the susceptibility to [1,4-bis(2-(3,5-dichloropyridyloxy))benzene affects the expression of PTGS2 protein] (PMID 21705713)
- CTNNB1 gene mutant form affects the susceptibility to [1,4-bis(2-(3,5-dichloropyridyloxy))benzene affects the expression of PTK2B protein] (PMID 21705713)
- CTNNB1 gene mutant form affects the susceptibility to [1,4-bis(2-(3,5-dichloropyridyloxy))benzene affects the expression of PTK2 protein] (PMID 21705713)
- CTNNB1 gene mutant form affects the susceptibility to [1,4-bis(2-(3,5-dichloropyridyloxy))benzene affects the expression of RAF1 protein] (PMID 21705713)
- CTNNB1 gene mutant form affects the susceptibility to [1,4-bis(2-(3,5-dichloropyridyloxy))benzene affects the expression of RB protein] (PMID 21705713)
- CTNNB1 gene mutant form affects the susceptibility to [1,4-bis(2-(3,5-dichloropyridyloxy))benzene affects the expression of SOD1 protein] (PMID 21705713)
- CTNNB1 gene mutant form affects the susceptibility to [1,4-bis(2-(3,5-dichloropyridyloxy))benzene affects the expression of STAT3 protein] (PMID 21705713)
- CTNNB1 gene mutant form affects the susceptibility to [1,4-bis(2-(3,5-dichloropyridyloxy))benzene affects the expression of TRP53 protein] (PMID 21705713)
- CTNNB1 gene mutant form promotes the reaction [1,4-bis(2-(3,5-dichloropyridyloxy))benzene results in increased expression of FOXM1 mRNA] (PMID 21705713)
- CTNNB1 gene mutant form promotes the reaction [1,4-bis(2-(3,5-dichloropyridyloxy))benzene results in increased expression of PCNA mRNA] (PMID 21705713)
- CTNNB1 protein affects the reaction [1,4-bis(2-(3,5-dichloropyridyloxy))benzene results in decreased expression of MAPK1 protein modified form] (PMID 21705713)
- CTNNB1 protein affects the reaction [1,4-bis(2-(3,5-dichloropyridyloxy))benzene results in increased expression of CYP1A2 mRNA] (PMID 23578392)
- CTNNB1 protein affects the reaction [1,4-bis(2-(3,5-dichloropyridyloxy))benzene results in increased expression of CYP2B10 mRNA] (PMID 23578392)
- CTNNB1 protein affects the reaction [1,4-bis(2-(3,5-dichloropyridyloxy))benzene results in increased expression of FOXM1 mRNA] (PMID 21705713, 23578392)
- CTNNB1 protein affects the reaction [1,4-bis(2-(3,5-dichloropyridyloxy))benzene results in increased expression of GSTM2 mRNA] (PMID 23578392)
- CTNNB1 protein affects the reaction [1,4-bis(2-(3,5-dichloropyridyloxy))benzene results in increased expression of GSTM3 mRNA] (PMID 23578392)
- CTNNB1 protein affects the reaction [1,4-bis(2-(3,5-dichloropyridyloxy))benzene results in increased expression of PCNA mRNA] (PMID 21705713)
- CTNNB1 protein affects the susceptibility to 1,4-bis(2-(3,5-dichloropyridyloxy))benzene (PMID 21705713)
- GAB1 protein affects the reaction [1,4-bis(2-(3,5-dichloropyridyloxy))benzene results in decreased expression of CTNNB1 protein modified form] (PMID 21705713)
- GLUL protein affects the reaction [1,4-bis(2-(3,5-dichloropyridyloxy))benzene results in decreased expression of CTNNB1 protein modified form] (PMID 21705713)
- NR1I3 protein promotes the reaction [1,4-bis(2-(3,5-dichloropyridyloxy))benzene results in increased expression of CYP1A1 mRNA] (PMID 22698814)
- MED1 protein promotes the reaction [1,4-bis(2-(3,5-dichloropyridyloxy))benzene results in increased expression of CYP1A2 mRNA] (PMID 16109766)
- NR1I3 protein affects the reaction [1,4-bis(2-(3,5-dichloropyridyloxy))benzene results in increased expression of CYP1A2 mRNA] (PMID 22496397)
- NR1I3 protein promotes the reaction [1,4-bis(2-(3,5-dichloropyridyloxy))benzene results in increased expression of CYP1A2 mRNA] (PMID 22698814)
- 1,4-bis(2-(3,5-dichloropyridyloxy))benzene inhibits the reaction [Lithocholic Acid results in decreased expression of CYP27A1 mRNA] (PMID 19196849)
- NR1I3 protein promotes the reaction [1,4-bis(2-(3,5-dichloropyridyloxy))benzene inhibits the reaction [Lithocholic Acid results in decreased expression of CYP27A1 mRNA]] (PMID 19196849)
- NR1I3 protein promotes the reaction [1,4-bis(2-(3,5-dichloropyridyloxy))benzene results in increased expression of CYP2A4 mRNA] (PMID 22698814)
- NR1I3 protein promotes the reaction [1,4-bis(2-(3,5-dichloropyridyloxy))benzene results in increased expression of CYP2A5 mRNA] (PMID 22698814)
- 1,4-bis(2-(3,5-dichloropyridyloxy))benzene promotes the reaction [[Anisomycin co-treated with NR1I3 protein] results in increased expression of CYP2A7 mRNA] (PMID 23539296)
- [1,4-bis(2-(3,5-dichloropyridyloxy))benzene co-treated with Lithocholic Acid] results in increased expression of CYP2B10 mRNA (PMID 19433268)
- [1,4-bis(2-(3,5-dichloropyridyloxy))benzene co-treated with NR1I3 protein] results in increased expression of CYP2B10 mRNA (PMID 22024132, 25069801)
- [1,4-bis(2-(3,5-dichloropyridyloxy))benzene co-treated with Pregnenolone Carbonitrile] results in increased expression of CYP2B10 mRNA (PMID 23626729)
- 1,4-bis(2-(3,5-dichloropyridyloxy))benzene promotes the reaction [GADD45B protein binds to CYP2B10 promoter] (PMID 23684557)
- 1,4-bis(2-(3,5-dichloropyridyloxy))benzene promotes the reaction [MED1 protein binds to CYP2B10 promoter] (PMID 17962186)
- 1,4-bis(2-(3,5-dichloropyridyloxy))benzene promotes the reaction [NR1I3 protein binds to CYP2B10 promoter] (PMID 17962186, 23684557, 24769335)
- 1,4-bis(2-(3,5-dichloropyridyloxy))benzene promotes the reaction [PPARGC1A protein binds to CYP2B10 promoter] (PMID 23684557)
- [1,4-bis(2-(3,5-dichloropyridyloxy))benzene results in increased activity of NR1I3 protein] which results in increased expression of CYP2B10 mRNA (PMID 22496397)
- 1,4-bis(2-(3,5-dichloropyridyloxy))benzene results in increased expression of and results in increased activity of CYP2B10 protein (PMID 24769335)
- allyl isothiocyanate inhibits the reaction [[1,4-bis(2-(3,5-dichloropyridyloxy))benzene co-treated with NR1I3 protein] results in increased expression of CYP2B10 mRNA] (PMID 25069801)
- Androstanols inhibits the reaction [1,4-bis(2-(3,5-dichloropyridyloxy))benzene results in increased expression of CYP2B10 mRNA] (PMID 12807759)
- Androstenols inhibits the reaction [1,4-bis(2-(3,5-dichloropyridyloxy))benzene promotes the reaction [NR1I3 protein binds to CYP2B10 promoter]] (PMID 17962186)
- Androstenols inhibits the reaction [1,4-bis(2-(3,5-dichloropyridyloxy))benzene results in increased expression of CYP2B10 mRNA] (PMID 12049174)
- ciprofibrate inhibits the reaction [1,4-bis(2-(3,5-dichloropyridyloxy))benzene promotes the reaction [NR1I3 protein binds to CYP2B10 promoter]] (PMID 17962186)
- HNF4A gene mutant form inhibits the reaction [1,4-bis(2-(3,5-dichloropyridyloxy))benzene results in increased expression of CYP2B10 mRNA] (PMID 38810120)
- JUN mutant form inhibits the reaction [1,4-bis(2-(3,5-dichloropyridyloxy))benzene results in increased expression of CYP2B10 mRNA] (PMID 21354444)
- MED1 protein promotes the reaction [1,4-bis(2-(3,5-dichloropyridyloxy))benzene results in increased expression of CYP2B10 mRNA] (PMID 16109766)
- NR1I3 affects the reaction [1,4-bis(2-(3,5-dichloropyridyloxy))benzene results in increased expression of CYP2B10 mRNA] (PMID 21415305)
- NR1I3 gene mutant form inhibits the reaction [1,4-bis(2-(3,5-dichloropyridyloxy))benzene results in increased expression of CYP2B10 mRNA] (PMID 19041682)
- NR1I3 protein affects the reaction [1,4-bis(2-(3,5-dichloropyridyloxy))benzene results in increased expression of CYP2B10 mRNA] (PMID 12049174, 18692084, 22496397)
- NR1I3 protein promotes the reaction [[1,4-bis(2-(3,5-dichloropyridyloxy))benzene co-treated with Lithocholic Acid] results in increased expression of CYP2B10 mRNA] (PMID 19433268)
- NR1I3 protein promotes the reaction [1,4-bis(2-(3,5-dichloropyridyloxy))benzene results in increased expression of CYP2B10 mRNA] (PMID 19850644, 22698814)
- pirinixic acid inhibits the reaction [1,4-bis(2-(3,5-dichloropyridyloxy))benzene promotes the reaction [NR1I3 protein binds to CYP2B10 promoter]] (PMID 17962186)
- Testosterone metabolite inhibits the reaction [1,4-bis(2-(3,5-dichloropyridyloxy))benzene promotes the reaction [NR1I3 protein binds to CYP2B10 promoter]] (PMID 24769335)
- Verteporfin inhibits the reaction [1,4-bis(2-(3,5-dichloropyridyloxy))benzene results in increased expression of CYP2B10 mRNA] (PMID 29893953)
- [1,4-bis(2-(3,5-dichloropyridyloxy))benzene co-treated with NR1I3 protein] results in increased expression of CYP2B6 mRNA (PMID 23539296)
- [1,4-bis(2-(3,5-dichloropyridyloxy))benzene inhibits the reaction [androst-16-en-3-ol results in decreased activity of NR1I3 protein]] which results in increased expression of CYP2B6 mRNA (PMID 20361990)
